Xylene degradation in Escherichia coli
Subsystem of Escherichia_coli_MG1655_HMOs (BioModels MODEL2405300001), a genome-scale metabolic model of Escherichia coli. It holds 2 reactions and 4 genes.
The model assigns no subsystems; reactions are grouped by the KEGG pathway of their KEGG reaction, so a group may be only a fragment of its pathway.

- 4-Hydroxy-2-oxopentanoate -> Acetaldehyde + Pyruvate in the cytosol. 4-hydroxy-2-oxopentanoate aldolase (EC 4.1.2.n4, 4.1.3.39), encoded by NP_414886.1.
- Acetaldehyde + CoA + NAD+ <-> Acetyl-CoA + H+ + NADH in the cytosol. Acetaldehyde dehydrogenase (acetylating) (EC 1.2.1.10), encoded by NP_414885.1 or NP_415757.1 or NP_416950.1.

Genes: NP_414885.1, NP_415757.1, NP_416950.1, NP_414886.1